Reaction: FAD + Glutaryl-CoA <-> CO2 + Crotonoyl-CoA + FADH2 (SABIO-RK)

Sus scrofa: glutaryl-CoA dehydrogenase (EC 1.3.8.6).
  Glutaryl-CoA + FAD => FADH2 + CO2 + Crotonoyl-CoA; rate law Michaelis-Menten; pH 7.5, 37 °C; concentration(FAD) 0.0001 M, concentration(Glutaryl-CoA) 1e-06 to 3.3e-05 M, Km(Glutaryl-CoA) 5.2e-06 ± 5e-07 M, kcat 14.17 ± 0.4167 s^-1